# hsa-miR-642b-3p

Organism: Homo sapiens
Source: miRTarBase
Content: experimentally tested microRNA to target interactions; genes are those of the organism named

Weak evidence from HITS-CLIP, PMID 19536157 (4):
KRTAP19-1, MTF2, RANBP2, SDHAF2

Weak evidence from HITS-CLIP, PMID 22927820 (1):
- HNRNPU (heterogeneous nuclear ribonucleoprotein U)

Weak evidence from HITS-CLIP, PMID 23313552 (8):
- BRWD1 (bromodomain and WD repeat domain containing 1)
- C5orf15 (chromosome 5 open reading frame 15)
- CRTC3 (CREB regulated transcription coactivator 3)
- FOLR1 (folate receptor alpha)
- INSIG1 (insulin induced gene 1)
- MTMR12 (myotubularin related protein 12)
- PDE4D (phosphodiesterase 4D)
- SPPL2A (signal peptide peptidase like 2A)

Weak evidence from HITS-CLIP, PMID 23824327 (30):
RPL18A, ACAP2, PINX1, ITPKC, MPP2, PNMA8A, MVK, MTCL3, SHROOM1, SPTLC3, MYO1H, YY2, CACNA1B, PIGS, MTX3, ABHD17B, BAZ2A, SIGLEC9, ATXN3, SMYD1, KIAA0408, ABCA12, SNRPD1, NDUFB5, OTUD7A,
COX18, EXOC5, LRTM1, HIP1, SGIP1

Weak evidence from HITS-CLIP, PMID 24906430 (1):
- SYK (spleen associated tyrosine kinase)

Weak evidence from HITS-CLIP, PMID 27418678 (1):
KCNJ12

Weak evidence from HITS-CLIP, PMID 28735896 (1):
- CMTM6 (CKLF like MARVEL transmembrane domain containing 6)

Weak evidence from PAR-CLIP, PMID 20371350 (4):
DNAAF11 HMGB1 ZNF350 ZSWIM1

Weak evidence from PAR-CLIP, PMID 21572407 (5):
GPRASP3, NRAS, MAP3K5, SYNCRIP, ZNF543

Weak evidence from PAR-CLIP, PMID 22012620 (3):
AGPAT5 QSER1 ZNF257

Weak evidence from PAR-CLIP, PMID 22291592 (1):
NCBP3

Weak evidence from PAR-CLIP, PMID 23592263 (14):
AFF4 CDC25B EOGT EXOG FOXN3 GRK2 LARP4B MEF2D OXR1 RNF168 SETD3 SH3PXD2A TRAM1 USP22

Weak evidence from PAR-CLIP, PMID 24398324 (2):
- PPP4R3A (protein phosphatase 4 regulatory subunit 3A)
- TXNIP (thioredoxin interacting protein)

Weak evidence from PAR-CLIP, PMID 26701625 (3):
- BZW1 (basic leucine zipper and W2 domains 1)
- CDKN1A (cyclin dependent kinase inhibitor 1A)
- SH3GL1 (SH3 domain containing GRB2 like 1, endophilin A2)

Weak evidence from PAR-CLIP, PMID 27292025 (4):
SSX2B, MRPL57, GALNT6, SSX2
